GNB2L1: innate immunity interactions
Curated in InnateDB. Organism: Homo sapiens.

- ADRB2 physically associates with GNB2L1 (physical association). coimmunoprecipitation, epithelial cell, embryonic kidney cell line, PMID 23798571
- RNF2 (RING1B) physically associates with GNB2L1 (physical association). anti bait coimmunoprecipitation, epithelial cell, prostate gland, PMID 24457600